DHX16 (DEAH (Asp-Glu-Ala-His) box polypeptide 16)
Signalling relations curated in SPIKE. Organism: Homo sapiens.

Interacts with: MEGF10 (Y2H) [PMID 12421765, 17145710]; GPKOW (IP) [PMID 16713569]; COIL (IP) [PMID 16713569]; SMAD4 (IP) [PMID 16713569]